Organism: Shewanella denitrificans (strain OS217 / ATCC BAA-1090 / DSM 15013)

Member: Phosphomethylpyrimidine synthase, gene thiC (Sden_1770), UniProt Q12NC2, EC 4.1.99.17
  5-amino-1-(5-phospho-beta-D-ribosyl)imidazole + S-adenosyl-L-methionine = 4-amino-2-methyl-5-(phosphooxymethyl)pyrimidine + CO + 5'-deoxyadenosine + formate + L-methionine + 3 H(+) [RHEA:24840]
  Cofactors: [4Fe-4S] cluster
  Evidence for the pathway: by sequence model
Member: Thiazole synthase, gene thiG (Sden_1774), UniProt Q12NB8, EC 2.8.1.10
  [ThiS sulfur-carrier protein]-C-terminal-Gly-aminoethanethioate + 2-iminoacetate + 1-deoxy-D-xylulose 5-phosphate = [ThiS sulfur-carrier protein]-C-terminal Gly-Gly + 2-[(2R,5Z)-2-carboxy-4-methylthiazol-5(2H)-ylidene]ethyl phosphate + 2 H2O + H(+) [RHEA:26297]
  Location: Cytoplasm
  Function: Catalyzes the rearrangement of 1-deoxy-D-xylulose 5-phosphate (DXP) to produce the thiazole phosphate moiety of thiamine. Sulfur is provided by the thiocarboxylate moiety of the carrier protein ThiS. In vitro, sulfur can be provided by H(2)S.
  Evidence for the pathway: by sequence model
Member: tRNA sulfurtransferase, gene thiI (Sden_2566), UniProt Q12L31, EC 2.8.1.4
  [ThiI sulfur-carrier protein]-S-sulfanyl-L-cysteine + a uridine in tRNA + 2 reduced [2Fe-2S]-[ferredoxin] + ATP + H(+) = [ThiI sulfur-carrier protein]-L-cysteine + a 4-thiouridine in tRNA + 2 oxidized [2Fe-2S]-[ferredoxin] + AMP + diphosphate [RHEA:24176]
  [ThiS sulfur-carrier protein]-C-terminal Gly-Gly-AMP + S-sulfanyl-L-cysteinyl-[cysteine desulfurase] + AH2 = [ThiS sulfur-carrier protein]-C-terminal-Gly-aminoethanethioate + L-cysteinyl-[cysteine desulfurase] + A + AMP + 2 H(+) [RHEA:43340]
  Location: Cytoplasm
  Function: Catalyzes the ATP-dependent transfer of a sulfur to tRNA to produce 4-thiouridine in position 8 of tRNAs, which functions as a near-UV photosensor. Also catalyzes the transfer of sulfur to the sulfur carrier protein ThiS, forming ThiS-thiocarboxylate. This is a step in the synthesis of thiazole, in the thiamine biosynthesis pathway. The sulfur is donated as persulfide by IscS.
  Evidence for the pathway: by sequence model

Pathway: thiamine diphosphate biosynthesis (cofactor biosynthesis) in Shewanella denitrificans (strain OS217 / ATCC BAA-1090 / DSM 15013).
